Complex: SCF(COI1) ubiquitin ligase complex, variant CUL1-RBX1A-ASK10
Organism: Arabidopsis thaliana
Complex Portal accession: CPX-1437
Also called: CRL1 complex; SCF-COI1 ubiquitin-ligase complex; Cullin-RING Ligase 1 complex; Cullin-RING ubiquitin Ligase 1 complex; Cullin-Really Interesting New Gene E3 Ligase 1; Cullin-RING E3 ubiquitin ligase 1
Assembly: Heterotetramer

SCF(COI1) is a member of the SCF (Skp1-Cullin-F-box) E3 ubiquitin ligase family, which catalyse the last step of ubiquitination cascade, promoting transfer of ubiquitin from an E2 enzyme to form a covalent bond with a substrate lysine. It perceives jasmonate signal and degrades Jasmonate ZIM Domain (JAZ) proteins, which repress the transcription factor MYC2 (Q39204) that binds to cis-acting elements of jasmonate response genes.

Properties: CUL1 is rigid and elongated and functions as a scaffold in the complex. ASK10 binds to the N-terminal Cullin repeat region 1 of CUL1 (CR1) and acts as an adapter recruiting the F-box protein COI1 which binds jasmonate and the substrate JAZ proteins. RBX1A binds to the C-terminal cullin-homology domain of CUL1 (CH) and recruits the E2 enzyme. N-terminal tri-helical F-box motif of COI1 binds to ASK10 via its C-terminal horseshoe-shaped solenoid domain formed by 18 tandem leucine-rich repeats (LRR). The top surface of the COI1 LRR domain has three long intra-repeat loops (loop-2, loop-12 and loop-14) that are involved in hormone and polypeptide substrate binding. The short Glu200-Val220 sequence of JAZ family protein TIFY10A (Q9LMA8) functions as the JAZ1 degron. Inositol pentakisphosphate functions as a cofactor of COI1 and potentiates jasmonate perception by the complex.

Gene Ontology: jasmonic acid mediated signaling pathway (GO:0009867); response to jasmonic acid (GO:0009753); SCF ubiquitin ligase complex (GO:0019005)

Components:
1. jasmonates (CHEBI:24937), 1 copy
2. zinc(2+) (CHEBI:29105), 3 copies
3. COI1 (Coronatine-insensitive protein 1, UniProt O04197), 1 copy
4. RBX1A (RING-box protein 1a, UniProt Q940X7), 1 copy
5. CUL1 (Cullin-1, UniProt Q94AH6), 1 copy
6. ASK10 (SKP1-like protein 10, UniProt Q9LSX8), 1 copy

EC: 2.3.2.27
Evidence: biological system reconstruction evidence based on inference from background scientific knowledge used in manual assertion (ECO:0005547)
References: PMID 20927106, PMID 21554755